Pathway figure: Actin cytoskeleton signaling pathway as represented by Ingenuity Pathway Analysis
Paper: Molecular Mechanisms of Chronic Kidney Transplant Rejection via Large-Scale Proteogenomic Analysis of Tissue Biopsies. Aleksey Nakorchevsky, et al. J Am Soc Nephrol. 2010 Feb;21(2):362-373. PMC2834542, F5
Automatic matches of the figure's words to Homo sapiens gene names (unchecked): CRK, RHOA, ATR

Caption: Actin cytoskeleton signaling pathway as represented by Ingenuity Pathway Analysis. Differentially expressed proteins are color coded as unique to b23 (gray), upregulated in b23 (shades of red), and upregulated in b1 (yellow). The upregulated proteins are labeled with the abundance fold change relative to the CAN stage with the lowest abundance. Colored rectangular boxes next to identified proteins represent correlation coefficient (from −1 [green] to +1 [red]) between the protein and gene expression across the three stages of CAN.
